Pathway and molecular schematic diagram of astrocyte and BMEC cell-derived CXCL3 promoting M1 type differentiation of microglia
C-X-C Motif Chemokine 3 Promotes the Inflammatory Response of Microglia after Escherichia coli-Induced Meningitis. Xinyi Qu, et al. Int J Mol Sci. 2023 Jul;24(13). PMC10341832, F7

The pathway and molecular schematic diagram of astrocyte and BMEC cell-derived CXCL3 promoting M1 type differentiation of microglia. Meningitic E. coli infection of BMECs and astrocytes induced the upregulation of CXCL3. CXCL3 binds to CXCR2 then promotes microglia M1 polarization. At the same time, CXCL3 induced ERK1/2 phosphorylation and promoted pro-inflammatory factors expression, resulting in exacerbation of neuroinflammation

Possible Homo sapiens genes, matched automatically to the figure's text: MTCO2P12, CXCL3, TNF, IL1A, IL1B, IL6, FCGR2A, FCGR2B, FCGR2C, FCGR3A, FCGR3B, CXCR2, MAPK3, NOS2, ISYNA1
